Organism: Homo sapiens
Source: CORUM
Cell line: HEK293 cells
Purification: coimmunoprecipitation; gst pull down
Reference: PMID 22351778

Subunits (2):
- ACTN4 (actinin alpha 4): Alpha-actinin-4
- RARA (retinoic acid receptor alpha): Retinoic acid receptor alpha

Complex: ACTN4-RARA complex
The RARA agonist all-trans retinoic acid (atRA) enhances the interaction between PPARG with the wild-type ACTN4, but not the ACTN4 (LXXAA) mutant.
Functions: nucleus; positive regulation of DNA-templated transcription; cellular response to retinoic acid
Disease: Using GST pulldown assays, it was shown that FSGS (focal segmental glomerulosclerosis)-linked ACTN4 mutants have a clear reduction in binding to RARA.
Drugs: Using luciferase reporter gene experiments in CV-1 cells, it was shown that tretinoin (atRA) increases the activity of the ACTN4-RARA complex (PMID: 22351778).
